Organism: Homo sapiens

Ligands in cell-cell communication lists:
1. Sodium: listed by MetaLinksDB; metabolite activation; score 616

Receptor: ATP8B4
Protein name: Probable phospholipid-transporting ATPase IM